Acyl-protein thioesterase 1 (LYPLA1, UniProt O75608)

Organism: Homo sapiens
EC: 3.1.2.-

Reactions catalysed:
LysoPC(16:0/0:0) => CDP-Choline
LysoPE(16:0/0:0) => Glycerylphosphorylethanolamine

Function:
Hydrolyzes fatty acids from S-acylated cysteine residues in proteins such as trimeric G alpha proteins or HRAS. Has depalmitoylating activity and also low lysophospholipase activity.